# Brexanolone (USAN/INN)
KEGG drug D11149
Also called: Zulresso (TN)

Properties
* Formula: C21H34O2
* Exact mass: 318.2559
* Mol weight: 318.49

Efficacy
* Antidepressant, Antiepileptic, GABA-A receptor modulator

Pathways of the targets
* Neuroactive ligand-receptor interaction (hsa04080)
* GABAergic synapse (hsa04727)

Classification
* Anatomical Therapeutic Chemical (ATC) classification > N NERVOUS SYSTEM > N06 PSYCHOANALEPTICS > N06A ANTIDEPRESSANTS > N06AX Other antidepressants > N06AX29 Brexanolone
* Target-based classification of drugs > Ion channels > Ligand-gated ion channels > GABA (ionotropic) > GABR
* New drug approvals in the USA [br08319.html] > New molecular entities and new therapeutic biological products
* New drug approvals in the USA, Europe and Japan [br08328.html] > Approval dates by FDA, EMA and PMDA

Comment
* Treatment of refractory status epilepticus, postpartum depression (PPD)
* Same as: C13712
* ATC code: N06AX29

Cross-references
* CAS: 516-54-1
* PubChem: 376219073
* ChEBI: 50169
* PDB-CCD: Y4B[PDBj]
